A compound

Properties
- Formula: C2H2O4(CH2)n

Reactions
- Monoamide of dicarboxylate + H2O <=> this compound + Ammonia (R03804, EC 3.5.1.3)

Name of this compound: Dicarboxylate
KEGG compound C02028
Also called: Dicarboxylic acid

Comment
- Generic compound in reaction hierarchy

Cross-references
- PubChem: 5122
- ChEBI: 35692
